L-phenylalanine degradation III

Source: MetaCyc pathway diagram

Processes:
1. phe + 2-oxoglutarate <=> glu + keto-phenylpyruvate
   catalysed by: AroJ (inhibited by glu); TyrB (needs or is activated by PLP) (inhibited by 3-methyl-2-oxobutanoate, tyr, leu); phenylalanine transaminase; aromatic amino acid transaminase; aromatic amino acid aminotransferase I; tryptophan aminotransferase [cytoplasm]; IlvE; AspC (needs or is activated by PLP) (inhibited by maleate, 2-methylaspartate); HisC (needs or is activated by PLP) (inhibited by tyr, phe, L-histidinol phosphate)
2. phe + pyruvate => ala + keto-phenylpyruvate
   catalysed by: phenylalanine transaminase / histidine-pyruvate aminotransferase; aromatic amino acid aminotransferase II; tryptophan aminotransferase [cytoplasm]
3. keto-phenylpyruvate + H+ <=> phenylacetaldehyde + CO2
   catalysed by: pyruvate decarboxylase 1; 2-oxo acid decarboxylase; phenylpyruvate decarboxylase; pyruvate decarboxylase 2; pyruvate decarboxylase 3
4. NADH + phenylacetaldehyde + H+ => 2-phenylethanol + NAD+
   catalysed by: alcohol dehydrogenase II; alcohol dehydrogenase I; S-hydroxymethyl-glutathione dehydrogenase/S-nitrosoglutathione dehydrogenase; alcohol dehydrogenase IV; alcohol dehydrogenase III; phenylacetaldehyde reductase; alcohol dehydrogenase V

Identifier: PWY-5079
